# glmS regulon

Organism: Clostridium sp. L2-50
Source: RegPrecise 3
Regulator type: RNA regulatory element
Size: 1 genes in 1 operons
Method: comparative genomics reconstruction; positions are relative to the first gene's start codon

Regulated operons:
- glmS. Element: TTTAGAAATCTTAGC... at -311 (score 44.6). Genes: glmS (CLOL250_01278): Glucosamine--fructose-6-phosphate aminotransferase [isomerizing] (EC 2.6.1.16).

Biological process: Amino sugar metabolism
Effector: Glucosamine-6-phosphate
Regulator family: RF00234
Regulog: glmS - Clostridiaceae
